Protein: XRCC1 (X-ray repair cross complementing 1)
Organism: Homo sapiens
Source: PhosphoSitePlus regulatory sites
Protein type: DNA repair, damage
UniProt: P18887

Modified sites with a known effect (23):
- K176 sumoylation: KLGQFRVkEEDESAN | function: molecular association, regulation | process: cell differentiation, altered | protein binding: TDG (induced) | PMID 30523148
- K260 acetylation: EEKKTPSkPPAQLSP | function: protein degradation | PMID 31043584
- T284 phosphorylation: APTRTPAtAPVPARA | function: activity, induced; molecular association, regulation | process: cell growth, altered | protein binding: MPG (induced); CCNO (induced) | note: promotes base excision repair | PMID 18971944
- K298 acetylation: AQGAVTGkPRGEGTE | function: protein degradation | PMID 31043584
- T358 phosphorylation: PDWTRDStHLICAFA | domain BRCT | function: intracellular localization | process: DNA repair, induced | note: recruitment of XRCC1 to DNA damage and binding to PARP1/PAR | PMID 28740101
- T367 phosphorylation: LICAFANtPKYSQVL | domain BRCT | function: intracellular localization | process: DNA repair, induced | note: recruitment of XRCC1 to DNA damage and binding to PARP1/PAR | PMID 28740101
- S371 phosphorylation: FANTPKYsQVLGLGG | domain BRCT | function: molecular association, regulation | protein binding: XRCC1 (disrupted) | PMID 16397295
- S408 phosphorylation: YLMAGPGsSSEEDEA | function: molecular association, regulation | protein binding: PARP1 (disrupted) | PMID 25477519
- S409 phosphorylation: LMAGPGSsSEEDEAS | function: molecular association, regulation | protein binding: PARP1 (disrupted) | PMID 25477519
- S410 phosphorylation: MAGPGSSsEEDEASH | function: molecular association, regulation | protein binding: PARP1 (disrupted) | PMID 25477519
- S416 phosphorylation: SSEEDEAsHSGGSGD | function: molecular association, regulation | protein binding: PARP1 (disrupted) | PMID 25477519
- S418 phosphorylation: EEDEASHsGGSGDEA | function: molecular association, regulation | protein binding: PARP1 (disrupted) | PMID 25477519
- S421 phosphorylation: EASHSGGsGDEAPKL | function: molecular association, regulation | protein binding: PARP1 (disrupted) | PMID 25477519
- K431 acetylation: EAPKLPQkQPQTKTK | function: protein degradation | PMID 31043584
- S475 phosphorylation: IDIEGVQsEGQDNGA | function: molecular association, regulation; intracellular localization | protein binding: PARP1 (disrupted); Pnk1 (induced) | PMID 15066279; 25477519
- S485 phosphorylation: QDNGAEDsGDTEDEL | function: molecular association, regulation; intracellular localization | protein binding: PARP1 (disrupted); Pnk1 (induced) | PMID 15066279; 25477519
- T488 phosphorylation: GAEDSGDtEDELRRV | function: molecular association, regulation; intracellular localization | protein binding: PARP1 (disrupted); Pnk1 (induced) | PMID 15066279; 25477519
- Y515 phosphorylation: EENGEDPyAGSTDEN | function: molecular association, regulation | protein binding: PARP1 (disrupted) | PMID 25477519
- S518 phosphorylation: GEDPYAGsTDENTDS | function: molecular association, regulation; intracellular localization | protein binding: PARP1 (disrupted); APTX (induced); Pnk1 (induced) | PMID 15066279; 15367657; 25477519
- T519 phosphorylation: EDPYAGStDENTDSE | function: molecular association, regulation; intracellular localization | protein binding: PARP1 (disrupted); APTX (induced); Pnk1 (induced) | PMID 15066279; 15367657; 25477519
- T523 phosphorylation: AGSTDENtDSEEHQE | function: molecular association, regulation; intracellular localization | protein binding: PARP1 (disrupted); APTX (induced); Pnk1 (induced) | PMID 15066279; 15367657; 25477519
- S525 phosphorylation: STDENTDsEEHQEPP | function: molecular association, regulation; intracellular localization | protein binding: PARP1 (disrupted); Pnk1 (induced) | PMID 15066279; 25477519
- S578 phosphorylation: GELEDYMsDRVQFVI | domain BRCT_2 | function: molecular association, regulation | protein binding: PARP1 (disrupted) | PMID 25477519
